Malrd1 (MGI:MGI:1928271)
GO-CAM causal activity model. Organism: Mus musculus.

Annotated activities:
- Malrd1 acts causally upstream of or within positive regulation of protein secretion [sequence orthology: GO_REF:0000008]
- Malrd1 acts causally upstream of or within negative regulation of bile acid biosynthetic process [genetic interaction: PMID 23747249]
- Malrd1 acts causally upstream of or within cholesterol homeostasis [mutant phenotype: PMID 10744778]
- Malrd1 has protein binding; input Fgf15 [physical interaction: PMID 23747249]
Other statements:
- Malrd1 (located in cytoplasm (part of ileum; part of enterocyte)) [direct assay: PMID 23747249]